LPS lipid A biosynthesis in Corynebacterium diphtheriae (strain ATCC 700971 / NCTC 13129 / Biotype gravis)

Class: Bacterial outer membrane biogenesis

Member: Bifunctional protein GlmU, gene glmU (DIP0904), UniProt Q6NI74, EC 2.7.7.23, 2.3.1.157
  alpha-D-glucosamine 1-phosphate + acetyl-CoA = N-acetyl-alpha-D-glucosamine 1-phosphate + CoA + H(+) [RHEA:13725]
  N-acetyl-alpha-D-glucosamine 1-phosphate + UTP + H(+) = UDP-N-acetyl-alpha-D-glucosamine + diphosphate [RHEA:13509]
  Cofactors: Mg(2+)
  Location: Cytoplasm
  Function: Catalyzes the last two sequential reactions in the de novo biosynthetic pathway for UDP-N-acetylglucosamine (UDP-GlcNAc). The C-terminal domain catalyzes the transfer of acetyl group from acetyl coenzyme A to glucosamine-1-phosphate (GlcN-1-P) to produce N-acetylglucosamine-1-phosphate (GlcNAc-1-P), which is converted into UDP-GlcNAc by the transfer of uridine 5-monophosphate (from uridine 5-triphosphate), a reaction catalyzed by the N-terminal domain.
  Evidence for the pathway: by sequence model
